MNXR203550: reaction in the MetaNetX namespace

Reaction: Fe(3+) + 3 fusarinine = fusarinine C + 3 H2O
Mass and charge balanced.
Compounds:
- Fe(3+) (MNXM1370984; chebi:29034), Fe, charge 3, SMILES [Fe+3]
- fusarinine (MNXM1412124; chebi:232308), C11H20N2O5, charge 0, SMILES C/C(=C/C(=O)N(O)CCC[C@H]([NH3+])C(=O)[O-])CCO
- fusarinine C (MNXM1564966; chebi:232293), C33H54FeN6O12, charge 3, SMILES C/C1=C/C2=[O+][Fe-3]3456ON2CCC[C@H]([NH3+])C(=O)OCC/C(C)=C/C(=[O+]3)N(CCC[C@H]([NH3+])C(=O)OCC/C(C)=C/C(=[O+]4)N(CCC[C@H]([NH3+])C(=O)OCC1)O5)O6
- H2O (WATER; mnx:WATER), H2O, charge 0, SMILES [H]O[H]

The same reaction in each source database:
- Rhea 82339: fusarinine C + 3 H2O = 3 fusarinine + Fe(3+)
